MNXR170422: reaction in the MetaNetX namespace

Reaction: S-adenosyl-L-homocysteine + H(+) + (24Z)-ethylidenelanosterol = S-adenosyl-L-methionine + eburicol
Mass and charge balanced.
Compounds:
- S-adenosyl-L-homocysteine (MNXM1102167; chebi:57856), C14H20N6O5S, charge 0, SMILES NC1=NC=NC2=C1N=CN2[C@@H]1O[C@H](CSCC[C@H]([NH3+])C(=O)[O-])[C@@H](O)[C@H]1O
- H(+) (MNXM1; mnx:PROTON), H, charge 1, SMILES [H+]
- (24Z)-ethylidenelanosterol (MNXM745536; chebi:138589), C32H54O, charge 0, SMILES C/C=C(/CC[C@@H](C)[C@H]1CC[C@@]2(C)C3=C(CC[C@]12C)[C@@]1(C)CC[C@H](O)C(C)(C)[C@@H]1CC3)C(C)C
- S-adenosyl-L-methionine (MNXM1363767; chebi:59789), C15H23N6O5S, charge 1, SMILES C[S+](CC[C@H]([NH3+])C(=O)[O-])C[C@H]1O[C@@H](N2C=NC3=C2N=CN=C3N)[C@H](O)[C@@H]1O
- eburicol (MNXM726256; chebi:70315), C31H52O, charge 0, SMILES C=C(CC[C@@H](C)[C@H]1CC[C@@]2(C)C3=C(CC[C@]12C)[C@@]1(C)CC[C@H](O)C(C)(C)[C@@H]1CC3)C(C)C

The same reaction in each source database:
- Rhea 55088: eburicol + S-adenosyl-L-methionine = (24Z)-ethylidenelanosterol + S-adenosyl-L-homocysteine + H(+)
